Gefurulimab (USAN)
KEGG drug D12208
Also called: Gefurulimab (genetical recombination) (JAN)

Properties
* Formula: C1230H1878N356O391S8
* Exact mass: 28147.5779
* Mol weight: 28164.76
* Type: Peptide Monoclonal antibody
* Sequence: EVQLVESGGG LVKPGGSLRL SCAASGRPVS NYAAAWFRQA PGKEREFVSA INWQKTATYA DSVKGRFTIS RDNAKNSLYL QMNSLRAEDT AVYYCAAVFR VVAPKTQYDY DYWGQGTLVT VSSGGGGAGG GGAGGGGSEV QLVESGGGLV QPGGSLRLSC AASGRAHSDY AMAWFRQAPG QEREFVAGIG WSGGDTLYAD SVRGRFTNSR DNSKNTLYLQ MNSLRAEDTA VYYCAARQGQ YIYSSMRSDS YDYWGQGTLV TVSS (Disulfide bridge: 22-95, 160-234)

Efficacy
* Anti-complement C5 antibody

Targets
* C5

Pathways of the targets
* Complement and coagulation cascades (hsa04610)

Classification
* Target-based classification of drugs > Peptidases and inhibitors > Peptidase inhibitors > alpha2M family > C5

Comment
* Treatment of diseases caused by complement activation

Cross-references
* CAS: 2456407-94-4
* PubChem: 497620621
